Pathway figure: Mitochondrial and Fas death receptor apoptotic pathways to apoptosis before (A) and after (B) MUN insult at term gestation in rats
Paper: Altered mitochondrial apoptotic pathway in placentas from undernourished rat gestations. Louiza Belkacemi, et al. Am J Physiol Regul Integr Comp Physiol. 2011 Dec;301(6):R1599-R1615. PMC3233852, F9

Caption: Mitochondrial and Fas death receptor apoptotic pathways to apoptosis before (A) and after (B) MUN insult at term gestation in rats. A: before MUN insult, mitochondrial and Fas death receptor pro-apoptotic proteins are decreased, whereas anti-apoptotic proteins are increased. PPARγ upregulation may induce increased mitochondrial anti-apoptotic proteins that will prevent mitochondrial permeability to cytochrome c and subsequent activation of caspase-9 and -3 and apoptosis. B: conversely, MUN insult activates mitochondrial and Fas death receptor pathways and downregulates PPARγ expression, which may induce decreased anti-apoptotic protein expression and that will stop the inhibition loop allowing the release of cytochrome c from the mitochondria and increase of activated caspase-9 and -3 and induction of apoptosis. PPRE, PPARγ response elements. Arrows indicate decrease in protein expression (↓), increase in protein expression (↑), and unchanged protein expression (↔).
